Reactions with no subsystem in Saccharomyces cerevisiae
Subsystem of Çakir2004 - Central Carbon Metabolism of S.cerevisiae (BioModels MODEL1008240001), a genome-scale metabolic model of Saccharomyces cerevisiae. It holds 53 reactions and 78 genes.

- GLUC + ATP → GLUC6P + ADP in the cell. glucokinase, hexokinase, encoded by GLK1 [YCL040W] or HXK1 [YFR053C] or HXK2 [YGL253W].
- GLUC6P ⇌ FRUC6P in the cell. glucose-6-phosphate isomerase, encoded by PGI1 [YBR196C].
- FRUC6P + ATP → FRUCDP + ADP in the cell. phosphofructokinase, encoded by PFK1 [YGR240C] or PFK2 [YMR205C].
- FRUCDP → FRUC6P in the cell. fructose 1,6-biphosphatase, encoded by FBP1 [YLR377C].
- SED7P + GA3P ⇌ FRUC6P + E4P in the cell. transaldolase, encoded by TAL1 [YLR354C].
- XYL5P + E4P ⇌ FRUC6P + GA3P in the cell. transketolase, encoded by TKL1 [YPR074C] or TKL2 [YBR117C].
- FRUCDP ⇌ GA3P + DHAP in the cell. aldolase, encoded by FBA1 [YKL060C].
- DHAP ⇌ GA3P in the cell. triosephosphate isomerase, encoded by TPI1 [YDR050C].
- GA3P + NADcyt ⇌ P13G + NADHcyt in the cell. glyceraldehyde-3-phosphate dehydrogenase, encoded by TDH1 [YJL052W] or TDH2 [YJR009C] or TDH3 [YGR192C].
- DHAP + NADHcyt → GOH3P + NADcyt in the cell. glycerol-3-phosphate dehydrogenase, encoded by GPD1 [YDL022W] or GPD2 [YOL059W].
- GOH3P → GOH in the cell. glycerol phosphatase, encoded by GPP1 [YIL053W] or GPP2 [YER062C].
- 3 ACCOAmit + 24 ACCOAcyt + 11 AKG + 3 E4P + 6 P3G + GOH3P + 6 PEP + 18 PYR + 3 RIB5P + 25 GLUC6P + 10 OAC + 16 NADcyt + 6 NADmit + 90 NADPHcyt + 22 NADPHmit + 254 ATP → 10000 BIOM + 16 NADHcyt + 6 NADHmit + 22 NADPmit + 254 ADP + 90 NADPcyt in the cell. biomass formation, no gene assigned.
- ACAL + NADHcyt → ETOH + NADcyt in the cell. alcohol dehydrogenase, encoded by ADH1 [YOL086C] or ADH4 [YGL256W].
- ETOH + NADcyt → ACAL + NADHcyt in the cell. alcohol dehydrogenase, encoded by ADH2 [YMR303C]. Closed in the default model.
- ACAL + NADPcyt ⇌ AC + NADPHcyt in the cell. aldehyde dehydrogenase (NADPcyt- dependent), encoded by ALD6 [YPL061W].
- AC + 2 ATP → ACCOAcyt + 2 ADP in the cell. acetyl-coenzyme A synthetase, encoded by ACS1 [YAL054C] or ACS2 [YLR153C].
- ACCOAcyt → ACCOAmit in the cell. carnitine O-acetyltransferase, encoded by CAT2 [YML042W].
- OAC + ACCOAmit → CIT in the cell. citrate synthase (cytosolic), encoded by CIT1 [YNR001C] or CIT3 [YPR001W].
- CIT ⇌ ISOCIT in the cell. aconitate synthetase, encoded by ACO1 [YLR304C].
- ISOCIT + NADmit → AKG + NADHmit + CO2 in the cell. isocitrate dehydrogenase (NADmit- dependent), encoded by IDH1 [YNL037C] or IDH2 [YOR136W].
- AKG + NADmit → SUCCOA + NADHmit + CO2 in the cell. alpha-ketogluterate dehydrogenase, encoded by KGD1 [YIL125W] or KGD2 [YDR148C].
- MAL + NADmit ⇌ OAC + NADHmit in the cell. malate dehydrogenase (mitochondrial), encoded by MDH1 [YKL085W].
- 24 ADP + 20 NADHmit + 10 O2 → 24 ATP + 20 NADmit in the cell. electronic chain: reoxidation of NADH, no gene assigned.
- ACAL + NADmit → AC + NADHmit in the cell. aldehyde dehydrogenase (NADPmit- dependent), encoded by ALD4 [YOR374W].
- PYR + NADmit → ACCOAmit + NADHmit + CO2 in the cell. pyruvate dehydrogenase, encoded by PDA1 [YER178W] or LAT1 [YNL071W] or PDB1 [YBR221C].
- NADHcyt + NADmit → NADcyt + NADHmit in the cell. reoxidation of cytosolic NADH to mitochondrial NADH, no gene assigned.
- MAL + NADmit ⇌ OAC + NADcyt in the cell. malate dehydrogenase (cytoplasmic), encoded by MDH2 [YOL126C].
- OAC + ATP → PEP + ADP + CO2 in the cell. phosphoenolpyruvate carboxykinase, encoded by PCK1 [YKR097W].
- P2G ⇌ PEP in the cell. enolase, encoded by ENO1 [YGR254W] or ENO2 [YHR174W].
- PEP + ADP → PYR + ATP in the cell. pyruvate kinase, encoded by CDC19 [YAL038W] or PYK2 [YOR347C].
- PYR → ACAL + CO2 in the cell. pyruvate decarboxylase, encoded by PDC1 [YLR044C] or PDC2 [YDR081C] or PDC5 [YLR134W].
- PYR + ATP + CO2 → OAC + ADP in the cell. pyruvate carboxylase, encoded by PYC1 [YGL062W] or PYC2 [YBR218C].
- OAC + ACCOAcyt → CIT in the cell. citrate synthase (mitochondrial), encoded by CIT2 [YCR005C].
- SUCCOA + ADP ⇌ SUC + ATP in the cell. succinate-CoA ligase, encoded by LSC1 [YOR142W] or LSC2 [YGR244C].
- SUC + FAD → FUM + FADH2 in the cell. succinate dehydrogenase, encoded by SDH1 [YKL148C] or SDH2 [YLL041C] or SDH3 [YKL141W].
- FUM + FADH2 → SUC + FAD in the cell. fumarate reductase, encoded by OSM1 [YJR051W].
- FUM ⇌ MAL in the cell. fumarate hydratase, encoded by FUM1 [YPL262W].
- MAL + NADPmit → PYR + CO2 + NADPHmit in the cell. malic enzyme, encoded by MAE1 [YKL029C].
- ISOCIT + NADPmit → AKG + NADPHmit + CO2 in the cell. isocitrate dehydrogenase (NADPmit- dependent), encoded by IDP1 [YDL066W].
- ISOCIT + NADPcyt → AKG + NADPHcyt + CO2 in the cell. isocitrate dehydrogenase (NADPcyt- dependent), encoded by IDP2 [YLR174W].
- ISOCIT → GLYO + SUC in the cell. isocitrate lyase, encoded by ICL1 [YER065C].
- GLYO + ACCOAcyt → MAL in the cell. malate synthase, encoded by MLS1 [YNL117W].
- GLUC6P + NADPcyt → G15L + NADPHcyt in the cell. glucose-6-phosphate dehydrogenase, encoded by ZWF1 [YNL241C].
- G15L → P6G in the cell. 6-phosphogluconolactonase, encoded by SOL1 [YNR034W] or SOL2 [YCR073W-A] or SOL3 [YHR163W] or SOL4 [YGR248W].
- P6G + NADPcyt → RIBL5P + NADPHcyt + CO2 in the cell. phosphogluconate dehydrogenase, encoded by GND1 [YHR183W] or GND2 [YGR256W].
- RIBL5P ⇌ RIB5P in the cell. ribose 5-phosphate isomerase, encoded by RKI1 [YOR095C].
- RIB5P + XYL5P ⇌ SED7P + GA3P in the cell. transketolase, encoded by TKL1 [YPR074C] or TKL2 [YBR117C].
- RIBL5P ⇌ XYL5P in the cell. ribulose-phosphate 3-epimerase, encoded by RPE1 [YJL121C].
- P13G + ADP ⇌ P3G + ATP in the cell. 3-phosphogycerate kinase, encoded by PGK1 [YCR012W].
- P3G ⇌ P2G in the cell. phosphoglycerate mutase, encoded by GPM1 [YKL152C] or GPM2 [YDL021W] or GPM3 [YOL056W].
- GAL + ATP → GLUC6P + ADP in the cell. galactokinase, encoded by GAL1 [YBR020W] or PGM2 [YMR105C] or GAL7 [YBR018C]. Closed in the default model.
- 24 ADP + 20 FADH2 + 10 O2 → 24 ATP + 20 FAD in the cell. electronic chain: reoxidation of FADH, no gene assigned.
- ATP → ADP in the cell. ATP maintenance flux, no gene assigned.